Relations of Homo sapiens IRAK1 in INOH, through Pathway Commons
Pathway Commons derived these pairs by rule from the database's reactions. Any PMIDs belong to those reactions, and may not test the pair. Where INOH names a whole class, such as kinases, every member is listed, tested or not.

IRAK1 changes the state of AKT1 [PMID 1374684, 1381348, 2466336, 2833705, 7543144, 7624799 and 118 more]; AKT2 [PMID 1374684, 1381348, 2466336, 2833705, 7543144, 7624799 and 123 more]; AKT3 [PMID 1374684, 1381348, 2466336, 2833705, 7543144, 7624799 and 118 more].
IRAK1 controls phosphorylation of AKT1 [PMID 15996891, 16303314]; AKT2 [PMID 15996891, 16303314]; AKT3 [PMID 15996891, 16303314].